Organism: Homo sapiens
Source: CORUM
Cell line: HeLa cells
Purification: anti tag coimmunoprecipitation
Reference: PMID 18573874

Subunits (2):
- NUBP1 (NUBP iron-sulfur cluster assembly factor 1, cytosolic): Cytosolic Fe-S cluster assembly factor NUBP1
- NUBP2 (NUBP iron-sulfur cluster assembly factor 2, cytosolic): Cytosolic Fe-S cluster assembly factor NUBP2

Complex: NUBP1-NUBP2 complex
Results suggest an essential function of the NUBP1-NUBP2 complex for cell growth, for the maturation of cytosolic but not mitochondrial Fe/S proteins, and for cellular iron regulation.
Functions: cytosol; cell growth; multicellular organismal-level iron ion homeostasis
